Positive regulation of hemopoiesis enabled by erf Drer
Organism: Danio rerio
Type: Gene Ontology causal activity model
Gene products: erf

Activities:
1. activity of erf [PMID 35957668]
   is causally upstream of or within positive regulation of hemopoiesis [PMID 35957668]